Tetradecanoylphorbol Acetate
organism not stated, Comparative Toxicogenomics Database, MeSH D013755

Tetradecanoylphorbol Acetate results in increased expression of mRNA:
- FOS, JUN, MYC, PTGS1, PTGS2, TGFB1, TNF (PMID 10370867)
- IFNG, IL2 (PMID 24603311)
- MMP9 (PMID 14661062)

Tetradecanoylphorbol Acetate results in increased activity of protein:
- CKB (PMID 2822142)
- JUN (PMID 8777434)
- MMP9 (PMID 14661062)
- TRPV1 (PMID 14523239)

Tetradecanoylphorbol Acetate results in increased expression of:
- BCL2L1 (PMID 15968086)
- MMP9 (PMID 26807887)

Tetradecanoylphorbol Acetate results in increased phosphorylation of protein:
- NFKBIA, RELA (PMID 22842666)

Tetradecanoylphorbol Acetate affects the localization of protein:
- PRKCD, PRKCE (PMID 19168439)

Tetradecanoylphorbol Acetate results in decreased activity of protein:
- PRKCD (PMID 22643241)

Tetradecanoylphorbol Acetate results in increased activity of:
- TP53 (PMID 20454814)

Interactions in context:
- Tetradecanoylphorbol Acetate promotes the reaction [Copper results in decreased activity of CYP1A1 protein] (PMID 18078826)
- Tetradecanoylphorbol Acetate promotes the reaction [Lead results in decreased activity of CYP1A1 protein] (PMID 18078826)
- Tetradecanoylphorbol Acetate promotes the reaction [Mercury results in decreased activity of CYP1A1 protein] (PMID 18078826)
- Resveratrol inhibits the reaction [Tetradecanoylphorbol Acetate results in increased expression of FOS mRNA] (PMID 10370867)
- Acetaminophen promotes the reaction [Tetradecanoylphorbol Acetate results in increased expression of IFNG mRNA] (PMID 24603311)
- Chloroquine inhibits the reaction [Tetradecanoylphorbol Acetate results in increased expression of IFNG mRNA] (PMID 24603311)
- Colchicine promotes the reaction [Tetradecanoylphorbol Acetate results in increased expression of IFNG mRNA] (PMID 24603311)
- Digoxin inhibits the reaction [Tetradecanoylphorbol Acetate results in increased expression of IFNG mRNA] (PMID 24603311)
- Minocycline inhibits the reaction [Tetradecanoylphorbol Acetate results in increased expression of IFNG mRNA] (PMID 24603311)
- Niacinamide promotes the reaction [Tetradecanoylphorbol Acetate results in increased expression of IFNG mRNA] (PMID 24603311)
- Sulfasalazine inhibits the reaction [Tetradecanoylphorbol Acetate results in increased expression of IFNG mRNA] (PMID 24603311)
- Warfarin promotes the reaction [Tetradecanoylphorbol Acetate results in increased expression of IFNG mRNA] (PMID 24603311)
- IKBKB protein mutant form inhibits the reaction [3,3',4,5'-tetrahydroxystilbene inhibits the reaction [Tetradecanoylphorbol Acetate results in increased expression of PTGS2 protein]] (PMID 20584749)
- Acetaminophen promotes the reaction [Tetradecanoylphorbol Acetate results in increased expression of IL2 mRNA] (PMID 24603311)
- Chloroquine inhibits the reaction [Tetradecanoylphorbol Acetate results in increased expression of IL2 mRNA] (PMID 24603311)
- Colchicine promotes the reaction [Tetradecanoylphorbol Acetate results in increased expression of IL2 mRNA] (PMID 24603311)
- Digoxin inhibits the reaction [Tetradecanoylphorbol Acetate results in increased expression of IL2 mRNA] (PMID 24603311)
- Minocycline inhibits the reaction [Tetradecanoylphorbol Acetate results in increased expression of IL2 mRNA] (PMID 24603311)
- Niacinamide promotes the reaction [Tetradecanoylphorbol Acetate results in increased expression of IL2 mRNA] (PMID 24603311)
- Sulfasalazine inhibits the reaction [Tetradecanoylphorbol Acetate results in increased expression of IL2 mRNA] (PMID 24603311)
- Warfarin promotes the reaction [Tetradecanoylphorbol Acetate results in increased expression of IL2 mRNA] (PMID 24603311)
- IL6 protein results in increased susceptibility to Tetradecanoylphorbol Acetate (PMID 10769695)
- pyrazolanthrone inhibits the reaction [Tetradecanoylphorbol Acetate results in increased expression of MMP9] (PMID 26807887)
- Resveratrol inhibits the reaction [Tetradecanoylphorbol Acetate results in increased activity of MMP9 protein] (PMID 14661062)
- Resveratrol inhibits the reaction [Tetradecanoylphorbol Acetate results in increased expression of MMP9 mRNA] (PMID 14661062)
- SB 203580 inhibits the reaction [Tetradecanoylphorbol Acetate results in increased expression of MMP9] (PMID 26807887)
- U 0126 inhibits the reaction [Tetradecanoylphorbol Acetate results in increased expression of MMP9] (PMID 26807887)
- pterostilbene inhibits the reaction [Tetradecanoylphorbol Acetate results in increased phosphorylation of NFKBIA protein] (PMID 22842666)
- PRKCE protein promotes the reaction [Tetradecanoylphorbol Acetate results in increased phosphorylation of SHC1 protein alternative form] (PMID 19168439)
- pterostilbene inhibits the reaction [Tetradecanoylphorbol Acetate results in increased phosphorylation of RELA protein] (PMID 22842666)
- Ditiocarb inhibits the reaction [SOD1 protein affects the susceptibility to Tetradecanoylphorbol Acetate] (PMID 6333936)
- 1-(beta-naphthylmethyl)-6,7-dihydroxy-1,2,3,4-tetra-hydroisoquinoline promotes the reaction [Tetradecanoylphorbol Acetate results in increased expression of SOD2] (PMID 15118344)
- SOD2 protein results in decreased susceptibility to Tetradecanoylphorbol Acetate (PMID 10769695)
- Resveratrol inhibits the reaction [Tetradecanoylphorbol Acetate results in increased expression of TGFB1 mRNA] (PMID 10370867)
- Tetradecanoylphorbol Acetate promotes the reaction [Capsaicin results in increased activity of TRPV1 protein] (PMID 14523239)

Effects on cell and tissue processes:
- Tetradecanoylphorbol Acetate affects activation of protein kinase C activity (PMID 8836877)
- Tetradecanoylphorbol Acetate results in decreased apoptotic process, in T-Lymphocytes, Cell Line, Tumor (PMID 11377554)
- [Tetradecanoylphorbol Acetate co-treated with Ionomycin] results in increased cell population proliferation, in T-Lymphocytes (PMID 10760945)
- Tetradecanoylphorbol Acetate results in increased leukotriene biosynthetic process (PMID 10779545)
- Cadmium inhibits the reaction [Tetradecanoylphorbol Acetate results in increased lymphocyte activation], in Lymphocytes (PMID 2784328)
- Tetradecanoylphorbol Acetate results in increased lymphocyte activation, in Lymphocytes (PMID 2784328)
- Tetradecanoylphorbol Acetate results in increased positive regulation of apoptotic DNA fragmentation, in Tissues (PMID 20454814)
- Tetradecanoylphorbol Acetate affects positive regulation of protein kinase C activity (PMID 23898810)
- 3,3',4,5'-tetrahydroxystilbene affects the reaction [[Tetradecanoylphorbol Acetate co-treated with Calcimycin] affects regulation of cytokine production], in Mast Cells (PMID 23426871)
- [Tetradecanoylphorbol Acetate co-treated with Calcimycin] affects regulation of cytokine production, in Mast Cells (PMID 23426871)
- Phenobarbital inhibits the reaction [Tetradecanoylphorbol Acetate affects regulation of membrane potential], in Neutrophils (PMID 1506769)
- Tetradecanoylphorbol Acetate affects regulation of membrane potential, in Neutrophils (PMID 1506769)
